Curated chemical-gene interactions, Comparative Toxicogenomics Database
Organism: organism not stated

The compound binds to protein:
- CCKAR, CCKBR (PMID 21728335)

Compound: 8-sulfocholecystokinin octapeptide (MeSH C090019)
